MNXR189086: (R)-2-hydroxy-acid:acceptor 2-oxidoreductase

Reaction: Reduced acceptor + pyruvate = (R)-lactate + Acceptor
Not balanced or not checked.
Compounds:
- Reduced acceptor (MNXM1102419; keggC:C00030)
- pyruvate (MNXM23; chebi:15361), C3H3O3, charge -1, SMILES CC(=O)C(=O)[O-]
- (R)-lactate (MNXM1371362; chebi:16004), C3H5O3, charge -1, SMILES C[C@@H](O)C(=O)[O-]
- Acceptor (MNXM8975; keggC:C00028)
EC numbers: 1.1.99.6 (D-lactate dehydrogenase (acceptor))

The same reaction in each source database:
- KEGG R00297 ((R)-2-hydroxy-acid:acceptor 2-oxidoreductase): (R)-Lactate + Acceptor <=> Pyruvate + Reduced acceptor
